# The Aspartate:Alanine Exchanger (AAEx) Family (TC 2.A.81)

Transporter Classification Database family. Class 2: Electrochemical Potential-driven Transporters; subclass 2.A: Porters (uniporters, symporters, antiporters). Superfamily: CPA Superfamily.

A single functionally characterized protein, the aspartate:alanine exchanger (AspT) of the Gram-positive lactic acid bacterium, Tetragenococcus halophila D10 serves to characterize the AAEx family (Abe et al., 2002). This organism takes up L-aspartate, decarboxylates it to L-alanine and CO2 in the cytoplasm, catalyzed by L-aspartate β-decarboxylase (AspD), and exports the L-alanine in a 1:1 exchange reaction with L-aspartate. AspT is a hydrophobic protein of 543 aas and 10 putative TMSs with two TrkA-C domains between TMSs 5 and 6. This protein has many Gram-negative and Gram-positive bacterial homologues of unknown function, and possibly one very distant homologue in the archaeon, Halobacterium sp. strain NRC-1. This protein (384 aas; 10-12 putative TMSs; AAC82885) includes a 54-residue region (residues 6-60) that shows 35% identity and 51% similarity with the ammonium transporter, Amt of Corynebacterium glutamicum (spP54146). These proteins exhibit an internal duplication with 5 or 6 TMSs per repeat element.

Because one more negative charge is brought in (aspartate) that is exported (alanine), the exchange transport process results in net charge movement, creating a membrane potential, negative inside. Further, decarboxylation of aspartate consumes a scalar proton and thus generates a pH gradient (basic inside). The resultant pmf can drive ATP synthesis via the F-type ATPase (TC #3.A.2). Other such exchangers generating a pmf are the prototypical oxalate/formate exchanger of the MFS (TC #3.A.1) as well as glutamate/γ-amino butyrate, malate/lactate, citrate/lactate and histidine/histamine exchangers (for references see Abe et al., 2002).

AspT has 10 transmembrane helices (TMS), a large hydrophilic cytoplasmic loop (about 180 amino acids) between TM5 and TM6, N and C termini that face the periplasm, and a positively charged residue (arginine 76) within TM3 (Nanatani et al., 2007). The hydrophilic cytoplasmic loop of AspT possesses a sequence divergent TrkA_C domain.

The generalized transport reaction catalyzed by AspT is:

L-aspartate (out) + L-alanine (in) L aspartate (in) + L-alanine (out).